S2x-S2x:*-O3c:C1x+C1y-C1x+C1y
KEGG reaction class RC03056 (atom-type changes at the reaction centre, the different atoms and the matched atoms)

[Substrate-product pairs]
  Biotin / Biotin sulfoxide

[Reactions]
  Biotin sulfoxide + NADPH + H+ <=> Biotin + NADP+ + H2O (R10127)

[Pathways]
  Biotin metabolism (rn00780)
  Metabolic pathways (rn01100)

[Orthologs]
  biotin/methionine sulfoxide reductase [EC:1.-.-.-] (K08351)
